Regulon: MetJ regulon
Organism: Vibrio cholerae O1 biovar eltor str. N16961
Source: RegPrecise 3
Regulator type: Transcription factor
Regulation mode: repressor
Size: 14 genes in 11 operons
Method: comparative genomics reconstruction; positions are relative to the first gene's start codon
Biological process: Methionine metabolism; Methionine biosynthesis
Effector: S-adenosylmethionine
Regulator family: MetJ
Regulator locus tag: VC2682
Regulog: MetJ - Vibrionales

Regulated operons:
- metF. Sites: AGCCATAT-(0)-AGACGTCT at -66 (score 7.4); AGACGTCT-(0)-AAACGTCA at -58 (score 7.2). Genes: metF (VC2685): 5,10-methylenetetrahydrofolate reductase (EC 1.5.1.20).
- metB-metL. Sites: AGACATGT-(0)-AGACGTCT at -191 (score 7.6); AGACGTCT-(0)-AGAAGTGT at -183 (score 7.4); AGAAGTGT-(0)-TGACGTCT at -175 (score 6.6). Genes: metB (VC2683): Cystathionine gamma-synthase (EC 2.5.1.48); metL (VC2684): Aspartokinase (EC 2.7.2.4) / Homoserine dehydrogenase (EC 1.1.1.3).
- metN-metI-metQ. Sites: AACCATTT-(0)-AGACGTCT at -123 (score 6.8); AGACGTCT-(0)-AGACGTAA at -115 (score 7.1); AGACGTAA-(0)-AAATATCT at -107 (score 6.1). Genes: metN (VC0907): Methionine ABC transporter ATP-binding protein; metI (VC0906): Methionine ABC transporter permease protein; metQ (VC0905): Methionine ABC transporter substrate-binding protein.
- metT. Sites: GGATGTTT-(0)-GGACGTCT at -87 (score 6.7); GGACGTCT-(0)-AGACTGTT at -79 (score 6.7). Genes: metT (VCA0193): Methionine transporter MetT, NhaC antiporter family.
- metH. Site: AGACGTCT-(0)-AGATTTCT at -66 (score 7.8). Genes: metH (VC0390): 5-methyltetrahydrofolate--homocysteine methyltransferase (EC 2.1.1.13).
- metJ. Sites: AGACGTCA-(0)-ACACTTCT at -108 (score 6); ACACTTCT-(0)-AGACGTCT at -100 (score 6.9); AGACGTCT-(0)-ACATGTCT at -92 (score 7.3). Genes: metJ (VC2682): S-adenosylmethionine-responsive transcriptional repressor MetJ.
- csd. Site: GGGCATAT-(0)-GGATGTTT at -34 (score 5.5). Genes: csd (VC1184): Cysteine desulfurase (EC 2.8.1.7).
- metA. Sites: ATAAGTCT-(0)-GGATGTTT at -30 (score 6.1); GGATGTTT-(0)-AGACGTCC at -22 (score 6.6). Genes: metA (VC1611): Homoserine O-succinyltransferase (EC 2.3.1.46).
- metR. Site: AGCCATCT-(0)-AGATGTTT at -85 (score 7.4). Genes: metR (VC1706): Homocysteine-responsive transcriptional regulator of methionine metabolism, LysR family.
- metK. Sites: AGCCGTCT-(0)-AGATGTAG at -131 (score 6.8); AGATGTAG-(0)-AAACGCCT at -123 (score 5.8). Genes: metK (VC0472): S-adenosylmethionine synthetase (EC 2.5.1.6).
- metE. Site: AGCCATCC-(0)-AGACATCT at -79 (score 6.3). Genes: metE (VC1704): 5-methyltetrahydropteroyltriglutamate--homocysteine methyltransferase (EC 2.1.1.14).
